Pathway figure: KIT structure and signalling
Paper: Clinical Use of Molecular Biomarkers in Canine and Feline Oncology: Current and Future. Heike Aupperle-Lellbach, et al. Vet Sci. 2024 May;11(5). PMC11126050, F7
Possible Homo sapiens genes, matched automatically to the figure's text: KIT, MTOR, TK1, TK2

Caption: KIT structure and signalling. A schematic overview of the receptor tyrosine kinase KIT, its activation by the stem cell factor (SCF), and some of the main signal transduction pathways leading to KIT-induced cell proliferation, survival, and inhibition of apoptosis. Abbreviations: JM, juxtamembrane; TK, tyrosine kinase; TKI, tyrosine kinase inhibitor
